Role of mucins in CSCs
Glycosylation of Cancer Stem Cells: Function in Stemness, Tumorigenesis, and Metastasis. Srikanth Barkeer, et al. Neoplasia. 2018 Aug;20(8):813-825. PMC6037882, Figure 4

Role of mucins in CSCs. (A) Mucin 1 is overexpressed in human pluripotent stem cells and CSCs. Mucin 1 is hypoglycosylated in a CSC population. (B) Mucin 4 expression increases CSC population and provides drug resistance by Her2-mediated signaling. (C) Mucin 16 expressing cells identified as CSCs and Mucin 16 expression shown to regulate stem cell transcription factors LMOA2 and NANOG through the JAK/STAT pathway.

Automatic matches of the figure's words to Homo sapiens gene names (unchecked): MUC1, MUC4, MUC16, NANOG
